Organism: Photobacterium profundum SS9
Source: RegPrecise 3
Regulator type: Transcription factor
Regulation mode: repressor
Size: 5 genes in 2 operons
Method: comparative genomics reconstruction; positions are relative to the first gene's start codon

Regulated operons:
Operon bioB-bioF-bioC-bioD
  Site: aTGTAAACC-(15)-taTTgACAg at -149 (score 7.5)
  bioB (PBPRA2329): Biotin synthase (EC 2.8.1.6)
  bioF (PBPRA2328): 8-amino-7-oxononanoate synthase (EC 2.3.1.47)
  bioC (PBPRA2327): Biotin synthesis protein bioC
  bioD (PBPRA2326): Dethiobiotin synthetase (EC 6.3.3.3)
Operon bioA
  Site: cgaTAAAtC-(16)-GGTTgAaAg at -36 (score 5.8)
  bioA (PBPRA2330): Adenosylmethionine-8-amino-7-oxononanoate aminotransferase (EC 2.6.1.62)

Regulon: BirA regulon
Biological process: Biotin biosynthesis
Effector: Biotin
Regulator family: BirA
Regulator locus tag: PBPRA3445
Regulog: BirA - Vibrionales
